EC 3.4.21.B56: Pyrococcus horikoshii membrane protease PH1510 (BRENDA)
Class: Hydrolases > Acting on peptide bonds (peptidases) > Serine endopeptidases
Synonyms: 1510-C, 1510-N, membrane stomatin-specific protease, PH1510, PH1510p, stomatin operon partner protein, Stomatin/STOPP, STOPP, STOPP PH1510

Yokoyama, H.; Matsui, I. A novel thermostable membrane protease forming an operon with a stomatin homolog from the hyperthermophilic archaebacterium Pyrococcus horikoshii (2005), J. Biol. Chem., 280, 6588-6594.
Organisms: Pyrococcus horikoshii
Protein: PH1510 (O59179) (N-terminal region of open reading frame, PH1510 (residues 16236, designated as 1510-N) is a serine protease)
Substrates and products: alpha-casein + H2O -> ? (alpha-casein is not cleaved as effectively as beta-casein. 1510-N probably cleaves the substrate specifically. The cleavage sites contain many hydrophobic and aromatic residues. The 1510-N protease possibly recognizes leucine at the cleavage site); beta-casein + H2O -> ? (alpha-casein is not cleaved as effectively as beta-casein. 1510-N probably cleaves the substrate specifically. The cleavage sites contain many hydrophobic and aromatic residues. The 1510-N protease possibly recognizes leucine at the cleavage site); 1510-N is a serine protease with a catalytic residue, Ser-97
Inhibitors (-): 3,4-dichloroisocoumarin (1 mM, 49% inhibition); CaCl2 (0.1 M, 11% activity); dodecyl-beta-D-maltoside (0.1%, 38% activity); EDTA (5 mM, 67% inhibition); iodoacetate (5 mM, 17% inhibition); MgCl2 (0.1 M, 14% residual activity); MnCl2 (0.1 M, 4% activity); NaCl (0.1 M, 90% loss of activity); pepstatin (0.005 mM, 21% inhibition); phenylmethylsulfonyl fluoride (5 mM, 21% inhibition); SDS (0.01%, 53% activity. 1% SDS, 1.2% activity); ZnCl2 (0.1 M, 9% activity)
Variants: D168A (mutant enzyme shows 3.2% activity with casein compared with the activity of the wild-type enzyme. The mutant enzyme shows a 25000 Da band instead of 45000 Da band); K138A (mutant enzyme shows 1.2% activity with casein compared with the activity of the wild-type enzyme); S97A (mutant enzyme shows 0.08% activity with casein compared with the activity of the wild-type enzyme); T62A (mutant enzyme shows 5.5% activity with casein compared with the activity of the wild-type enzyme)
Subunits: dimer (2 * 25000, dimer of the N-terminal fragment of PH1510 (1510-N, residues 16236), SDS-PAGE)
Molecular weight: 25000 Da (2 * 25000, dimer of the N-terminal fragment of PH1510 (1510-N, residues 16236), SDS-PAGE)
pH optimum: 5-6
Temperature optimum: 80 °C (assay at)
Cloning: the N-terminal region of PH1510 (1510-N, residues 16236) is expressed in Escherichia coli
Purification: purification of the N-terminal fragment of PH1510 (1510-N, residues 16236) expressed in Escherichia coli
Names used: PH1510

Yokoyama, H.; Matsui, E.; Akiba, T.; Harata, K.; Matsui, I. Molecular structure of a novel membrane protease specific for a stomatin homolog from the hyperthermophilic archaeon Pyrococcus horikoshii (2006), J. Mol. Biol., 358, 1152-1164.
Organisms: Pyrococcus horikoshii, Pyrococcus horikoshii OT-3
Protein: PH1510 (O59179) (N-terminal region of open reading frame, PH1510 (residues 16236, designated as 1510-N) is a serine protease) [Pyrococcus horikoshii, Pyrococcus horikoshii OT-3]
Substrates and products: binding of the substrate to the catalytic site of 1510-N induces conformational changes in a region that includes loop L2 so that Lys138 approaches the catalytic Ser97 [Pyrococcus horikoshii, Pyrococcus horikoshii OT-3]; stomatin-homolog PH1511 + H2O -> ? (the N-terminal region of an open reading frame, PH1510 (residues 16236, designated as 1510-N) is a serine protease with a catalytic Ser-Lys dyad that specifically cleaves the C-terminal hydrophobic residues of a membrane protein, the stomatin-homolog PH1511) [Pyrococcus horikoshii, Pyrococcus horikoshii OT-3]
Localisation: membrane [Pyrococcus horikoshii]
Crystal structure: crystal structure of 1510-N (N-terminal region of open reading frame, PH1510 (residues 16236)) in dimeric form [Pyrococcus horikoshii]
Names used: 1510-N (N-terminal region of open reading frame, PH1510 (residues 16236, designated as 1510-N)) [Pyrococcus horikoshii]; PH1510 [Pyrococcus horikoshii]

Yokoyama, H.; Kobayashi, D.; Takizawa, N.; Fujii, S.; Matsui, I. Structural and biochemical analysis of a thermostable membrane-bound stomatin-specific protease (2013), J. Synchrotron Radiat., 20, 933-937.
Organisms: Pyrococcus horikoshii
Protein: PH1510 (O59179) (N-terminal region of open reading frame, PH1510 (residues 16236, designated as 1510-N) is a serine protease)
Localisation: membrane
Crystal structure: hanging-drop vapor diffusion method, crystallization of the catalytically inactive mutants S97A and K138A of 1510-N in complex with three kinds of substrate peptides of p-stomatin (234NVIVLMLPME243, 232KSNVIVLML240 and 238LMLPMEMLK246), structural analysis
Names used: PH1510

Yokoyama, H.; Takizawa, N.; Kobayashi, D.; Matsui, I.; Fujii, S. Crystal structure of a membrane stomatin-specific protease in complex with a substrate peptide (2012), Biochemistry, 51, 3872-3880.
Organisms: Pyrococcus horikoshii
Protein: PH1510 (O59179)
Natural substrates and products: p-stomatin PH1511p + H2O -> ? (the N-terminal region of PH1510p is a serine protease and specifically cleaves the C-terminal hydrophobic region of the p-stomatin PH1511p)
Substrates and products: peptide substrate binding structure of the enzyme, detailed analysis and overview. The six central residues, VIVLML, of the peptide are hydrophobic and in a pseudopalindromic structure and therefore favorably fit into the hydrophobic active tunnel of the enzyme dimer, although the enzyme degrades the substrate at only one point. Binding of the substrate causes a large rotational and translational displacement between protomers and produces a tunnel suitable for binding the peptide. When the peptide binds, the flexible L2 loop of one protomer forms beta-strands, whereas that of the other protomer remains in a loop form, indicating that one protomer binds to the peptide more tightly than the other protomer. The Ala138 residues of the two protomers are located very close together, close positioning of the catalytic Ser97 and Lys138 residues may be induced by electrostatic repulsion of the two Lys138 side chains of the protomers
Function: the N-terminal region of PH1510p is a serine protease with a catalytic Ser-Lys dyad, Ser97 and Lys138
Localisation: membrane (membrane-bound enzyme)
Variants: K138A (site-directed mutagenesis)
Crystal structure: enzyme mutant K138A in complex with a peptide substrate, an enzyme dimer bound to one peptide, X-ray diffraction structure determination and analysis at 2.25 A resolution
Names used: 1510-N; membrane stomatin-specific protease; PH1510p

Yokoyama, H.; Matsui, E.; Hiramoto, K.; Forterre, P.; Matsui, I. Clustering of OB-fold domains of the partner protease complexed with trimeric stomatin from Thermococcales (2013), Biochimie, 95, 1494-1501.
Organisms: Pyrococcus horikoshii
Protein: PH1510 (O59179)
Natural substrates and products: p-stomatin PH1511 + H2O -> ? (the N-terminal region of PH1510 (residues 16-236, i.e. 1510-N) is a serine protease with a catalytic Ser-Lys dyad (Ser97 and Lys138) and specifically cleaves the C-terminal hydrophobic region of the p-stomatin PH1511)
Function: the N-terminal region of PH1510 (residues 16-236, i.e. 1510-N) is a serine protease with a catalytic Ser-Lys dyad (Ser97 and Lys138). The hexameric subcomplex I from archaeal proteasome consists of coiled-coil segments and oligonucleotide binding-fold domains, molecular modeling of hexameric oligonucleotide binding domains of enzyme 1510-C, domain structure, overview. Conserved residues at the domain surface may play key roles in maintaining protein-protein interactions of enzyme and substrate
Localisation: membrane (the local protein concentration of C-terminal region of enzyme PH1510 may be increased to promote self-assembly on the membrane surface by clustering the membrane-spanning regions (four membrane-spanning regions (residues 237-370) between protease domain 1510-N and OB-fold domain 1510-C) within the hydrophobic lipidbilayer)
Subunits: hexamer (molecular modeling of hexameric oligonucleotide binding domains of enzyme C-terminal region of enzyme PH1510 , inter-domain interactions and domain structure, overview)
Cloning: gene maps of the Pyrococcus horikoshii genome containing two sets of STOPP/stomatin gene pairs, i.e. PH1510 (long-STOPP)/PH1511 (p-stomatin) and PH0471 (short-STOPP)/PH0470 (p-stomatin). Recombinant expression of His-tagged full-length enzyme in Escherichia coli strain BL21-CodonPlus
Purification: recombinant His-tagged full-length enzyme from Escherichia coli strain BL21-CodonPlus by nickel affinity and anion exchange chromatography, followed by dialysis
Names used: 1510-C; PH1510; stomatin operon partner protein; STOPP

Yokoyama, H.; Matsui, I. Crystal structure of the stomatin operon partner protein from Pyrococcus horikoshii indicates the formation of a multimeric assembly (2014), FEBS open bio, 4, 804-812.
Organisms: Pyrococcus horikoshii
Protein: PH1510 (O59179)
Function: C-terminal soluble enzyme domain 1510-C, residues 371-441 of PH1510, functions as a scaffold protein to form the multimeric assembly of STOPP and stomatin; physiological function (the enzyme may be involved in the quality control of membrane proteins, e.g. stomatin, prohibitin, flotillin, and HflK/C domain proteins found in the lipid raft microdomains of various cellular membranes)
Localisation: membrane
Subunits: multimer (the structure of C-terminal soluble enzyme domain 1510-C, residues 371-441 of PH1510, has a compact five-stranded beta-barrel fold known as an oligosaccharide/oligonucleotide-binding fold (OB-fold). According to crystal packing, 1510-C can assemble into multimers based on a dimer as a basic unit. C-terminal soluble enzyme domain 1510-C also forms a large cylinder-like structure composed of 24 subunits or a large triangular prism-like structure composed of 12 subunits)
Crystal structure: purified recombinant C-terminal soluble domain 1510-C of STOPP PH1510, sitting drop vapor diffusion method, mixing of 0.0005 ml of 5.7 mg/ml protein in 50 mM Tris-HCl, pH 7.5, and 50 mM NaCl with 0.0005 ml of reservoir solution containing 20% v/v Jeffamine M-600 and 0.1 M HEPES-NaOH, pH 7.5, 20°C, X-ray diffraction structure determination and analysis at 2.4 A resolution, molecular replacement, for modelling the structure with PDB ID 2EXD is used method
Names used: stomatin operon partner protein; Stomatin/STOPP; STOPP PH1510